Reaction: PMF [side 1] + 3 Hydroxyphenylacetic acid [side 1] = PMF [side 2] + 3 Hydroxyphenylacetic acid [side 2]
Mass and charge balanced. Transport between compartments.
Compounds:
- PMF (MNXM01; mnx:PMF), H, charge 1, SMILES [H+]
- 3 Hydroxyphenylacetic acid (MNXM1363627; biggM:3hoxpac)

The same reaction in each source database:
- BiGG: H+ [cytosol] + 3 Hydroxyphenylacetic acid C8H8O3 [cytosol] = H+ [periplasm] + 3 Hydroxyphenylacetic acid C8H8O3 [periplasm]

Names: HPA permease

Source identifiers: BiGG 3HOXPACt2pp
MetaNetX MNXR94898
